Aqp4-beta-dystroglycan complex, retinal Mueller cells
Rattus norvegicus, CORUM

The authors describe that interactions between the DGC, Kir4.1, and AQP4 may influence the efficiency of the glial (K+)o buffering function.

Functions: cation transmembrane transporter activity; cation transport; ion channel activity; plasma membrane
Cell line: retinal Mueller cells
Purification: coimmunoprecipitation; cross-linking studies
Reference: PMID 16206160

Subunits (2):
- Aqp4 (aquaporin 4): Aquaporin-4
- Dag1 (dystroglycan 1): Dystroglycan 1
